EC 3.1.3.11: fructose-bisphosphatase (BRENDA) (part 7 of 17)
Inhibitors (-) in Rattus norvegicus: [5-[4-amino-6-chloro-5-fluoro-1-(2-methylpropyl)-1H-benzimidazol-2-yl]furan-2-yl]phosphonic acid [Dang 2010]; [5-[4-amino-7-(3,3-dimethylbutyl)-5-fluoro-1-(2-methylpropyl)-1H-benzimidazol-2-yl]furan-2-yl]phosphonic acid [Dang 2010]; [5-[4-amino-7-(4-chlorophenyl)-5-fluoro-1-(2-methylpropyl)-1H-benzimidazol-2-yl]furan-2-yl]phosphonic acid [Dang 2010]; [5-[4-amino-7-(6-chlorohexyl)-5-fluoro-1-(2-methylpropyl)-1H-benzimidazol-2-yl]furan-2-yl]phosphonic acid [Dang 2010]; [5-[4-amino-7-bromo-1-(2-methylpropyl)-1H-benzimidazol-2-yl]furan-2-yl]phosphonic acid [Dang 2010]; [5-[4-amino-7-bromo-5-fluoro-1-(2-methylpropyl)-1H-benzimidazol-2-yl]furan-2-yl]phosphonic acid [Dang 2010]; [5-[4-amino-7-chloro-1-(2-methylpropyl)-1H-benzimidazol-2-yl]furan-2-yl]phosphonic acid [Dang 2010]; [5-[4-amino-7-chloro-5-fluoro-1-(2-methylpropyl)-1H-benzimidazol-2-yl]furan-2-yl]phosphonic acid [Dang 2010]; [5-[4-amino-7-cyclopropyl-5-fluoro-1-(2-methylpropyl)-1H-benzimidazol-2-yl]furan-2-yl]phosphonic acid [Dang 2010]; [5-[4-amino-7-ethenyl-5-fluoro-1-(2-methylpropyl)-1H-benzimidazol-2-yl]furan-2-yl]phosphonic acid [Dang 2010]; [5-[4-amino-7-ethyl-5-fluoro-1-(2-methylpropyl)-1H-benzimidazol-2-yl]furan-2-yl]phosphonic acid [Dang 2010]; fructose-1,6-bisphosphate (at higher concentrations) [Droppelmann 2015]; fructose-2,6-bisphosphate [Droppelmann 2015]; fructose-6-phosphate [Droppelmann 2015]
IC50 in Rattus norvegicus: 0.00015 mM for [5-[2-amino-5-(2-methylpropyl)-1,3-selenazol-4-yl]furan-2-yl]phosphonic acid [Dang 2007]; 0.0005 mM for [5-(2-amino-5-phenyl-1,3-thiazol-4-yl)-2-furyl]phosphonic acid [Dang 2007]; 0.0016 mM for [5-(6-amino-3-phenylpyridin-2-yl)-2-furyl]phosphonic acid [Dang 2007]; 0.002 mM for [5-(2-amino-5-isobutyl-1,3-oxazol-4-yl)-2-furyl]phosphonic acid [Dang 2007]; 0.0035 mM for [5-(5-isobutyl-1,3-thiazol-4-yl)-2-furyl]phosphonic acid [Dang 2007]; 0.013 mM for [5-(2-amino-1,3-thiazol-4-yl)-2-furyl]phosphonic acid [Dang 2007]; 0.02 mM for AMP [Dang 2007]; 0.061 mM for 2-amino-5-isobutyl-4-[2-(5-phosphono)furanyl]thiazole [Dang 2007]; 0.00035 mM for [5-[4-amino-7-cyclopropyl-5-fluoro-1-(2-methylpropyl)-1H-benzimidazol-2-yl]furan-2-yl]phosphonic acid (pH not specified in the publication, temperature not specified in the publication) [Dang 2010]; 0.0004 mM for (5-[4-amino-7-[3-(dimethylamino)propyl]-5-fluoro-1-(2-methylpropyl)-1H-benzimidazol-2-yl]furan-2-yl)phosphonic acid (pH not specified in the publication, temperature not specified in the publication) [Dang 2010]; 0.00045 mM for [5-[4-amino-5-fluoro-7-(2-methoxyethyl)-1-(2-methylpropyl)-1H-benzimidazol-2-yl]furan-2-yl]phosphonic acid (pH not specified in the publication, temperature not specified in the publication) [Dang 2010]; 0.0005 mM for [5-[4-amino-7-(6-chlorohexyl)-5-fluoro-1-(2-methylpropyl)-1H-benzimidazol-2-yl]furan-2-yl]phosphonic acid (pH not specified in the publication, temperature not specified in the publication) [Dang 2010]; 0.00055 mM for [5-[4-amino-7-ethyl-5-fluoro-1-(2-methylpropyl)-1H-benzimidazol-2-yl]furan-2-yl]phosphonic acid (pH not specified in the publication, temperature not specified in the publication) [Dang 2010]; 0.00065 mM for [5-[4-amino-5-fluoro-1-(2-methylpropyl)-7-propyl-1H-benzimidazol-2-yl]furan-2-yl]phosphonic acid (pH not specified in the publication, temperature not specified in the publication) [Dang 2010]; 0.00085 mM for [5-[4-amino-1-(2-ethylbutyl)-5-fluoro-1H-benzimidazol-2-yl]furan-2-yl]phosphonic acid (pH not specified in the publication, temperature not specified in the publication) [Dang 2010]; 0.0009 mM for [5-[4-amino-7-ethenyl-5-fluoro-1-(2-methylpropyl)-1H-benzimidazol-2-yl]furan-2-yl]phosphonic acid (pH not specified in the publication, temperature not specified in the publication) [Dang 2010]; 0.0009 mM for [5-[4-amino-5-fluoro-1-(2-methylpropyl)-7-phenyl-1H-benzimidazol-2-yl]furan-2-yl]phosphonic acid (pH not specified in the publication, temperature not specified in the publication) [Dang 2010]
IC50 in Rattus norvegicus: 0.0013 mM for [5-[4-amino-5-fluoro-7-(4-fluorophenyl)-1-(2-methylpropyl)-1H-benzimidazol-2-yl]furan-2-yl]phosphonic acid (pH not specified in the publication, temperature not specified in the publication) [Dang 2010]; 0.0016 mM for [5-[4-amino-7-(3,3-dimethylbutyl)-5-fluoro-1-(2-methylpropyl)-1H-benzimidazol-2-yl]furan-2-yl]phosphonic acid (pH not specified in the publication, temperature not specified in the publication) [Dang 2010]; 0.002 mM for [5-[4-amino-5-methoxy-1-(2-methylpropyl)-1H-benzimidazol-2-yl]furan-2-yl]phosphonic acid (pH not specified in the publication, temperature not specified in the publication) [Dang 2010]; 0.002 mM for diethyl [5-(4-amino-1-propyl-1H-benzimidazol-2-yl)furan-2-yl]phosphonate (pH not specified in the publication, temperature not specified in the publication) [Dang 2010]; 0.002 mM for diethyl [5-[4-amino-1-(cyclobutylmethyl)-1H-benzimidazol-2-yl]furan-2-yl]phosphonate (pH not specified in the publication, temperature not specified in the publication) [Dang 2010]; 0.002 mM for diethyl [5-[4-amino-1-(cyclopentylmethyl)-1H-benzimidazol-2-yl]furan-2-yl]phosphonate (pH not specified in the publication, temperature not specified in the publication) [Dang 2010]; 0.002 mM for diethyl [5-[4-amino-1-(cyclohexylmethyl)-1H-benzimidazol-2-yl]furan-2-yl]phosphonate (pH not specified in the publication, temperature not specified in the publication) [Dang 2010]; 0.002 mM for diethyl (5-[4-amino-1-[(1R,2R)-bicyclo[2.2.1]hept-2-ylamino]-1H-benzimidazol-2-yl]furan-2-yl)phosphonate (pH not specified in the publication, temperature not specified in the publication) [Dang 2010]; 0.002 mM for [5-[4-amino-5-chloro-1-(2-methylpropyl)-1H-benzimidazol-2-yl]furan-2-yl]phosphonic acid (pH not specified in the publication, temperature not specified in the publication) [Dang 2010]; 0.002 mM for [5-[4-amino-5-bromo-1-(2-methylpropyl)-1H-benzimidazol-2-yl]furan-2-yl]phosphonic acid (pH not specified in the publication, temperature not specified in the publication) [Dang 2010]; 0.002 mM for [5-[4-amino-7-bromo-1-(2-methylpropyl)-1H-benzimidazol-2-yl]furan-2-yl]phosphonic acid (pH not specified in the publication, temperature not specified in the publication) [Dang 2010]; 0.002 mM for [5-[4-amino-5,7-dibromo-1-(2-methylpropyl)-1H-benzimidazol-2-yl]furan-2-yl]phosphonic acid (pH not specified in the publication, temperature not specified in the publication) [Dang 2010]; 0.002 mM for [5-[4-amino-5,7-dichloro-1-(2-methylpropyl)-1H-benzimidazol-2-yl]furan-2-yl]phosphonic acid (pH not specified in the publication, temperature not specified in the publication) [Dang 2010]
IC50 in Rattus norvegicus: 0.002 mM for [5-[4-amino-7-chloro-5-fluoro-1-(2-methylpropyl)-1H-benzimidazol-2-yl]furan-2-yl]phosphonic acid (pH not specified in the publication, temperature not specified in the publication) [Dang 2010]; 0.002 mM for [5-[4-amino-6-chloro-5-fluoro-1-(2-methylpropyl)-1H-benzimidazol-2-yl]furan-2-yl]phosphonic acid (pH not specified in the publication, temperature not specified in the publication) [Dang 2010]; 0.002 mM for [5-[4-amino-7-(4-chlorophenyl)-5-fluoro-1-(2-methylpropyl)-1H-benzimidazol-2-yl]furan-2-yl]phosphonic acid (pH not specified in the publication, temperature not specified in the publication) [Dang 2010]; 0.00209 mM for [5-[4-amino-7-bromo-5-fluoro-1-(2-methylpropyl)-1H-benzimidazol-2-yl]furan-2-yl]phosphonic acid (pH not specified in the publication, temperature not specified in the publication) [Dang 2010]; 0.0021 mM for [5-[4-amino-5-fluoro-7-(3-methylbutyl)-1-(2-methylpropyl)-1H-benzimidazol-2-yl]furan-2-yl]phosphonic acid (pH not specified in the publication, temperature not specified in the publication) [Dang 2010]; 0.00215 mM for [5-[4-amino-5-fluoro-1-(pentan-3-yl)-1H-benzimidazol-2-yl]furan-2-yl]phosphonic acid (pH not specified in the publication, temperature not specified in the publication) [Dang 2010]; 0.00218 mM for [5-(4-amino-5-bromo-1-cyclopropyl-1H-benzimidazol-2-yl)furan-2-yl]phosphonic acid (pH not specified in the publication, temperature not specified in the publication) [Dang 2010]; 0.00225 mM for [5-[4-amino-5-fluoro-1-(2-methylpropyl)-1H-benzimidazol-2-yl]furan-2-yl]phosphonic acid (pH not specified in the publication, temperature not specified in the publication) [Dang 2010]; 0.004 mM for diethyl [5-[4-amino-1-(2-methylpropyl)-1H-benzimidazol-2-yl]furan-2-yl]phosphonate (pH not specified in the publication, temperature not specified in the publication) [Dang 2010]; 0.02 mM for [5-[4-amino-5-methoxy-1-(2-methylpropyl)-1H-benzimidazol-2-yl]furan-2-yl]phosphonic acid (pH not specified in the publication, temperature not specified in the publication) [Dang 2010]; 0.02 mM for diethyl [5-(4-amino-1-methyl-1H-benzimidazol-2-yl)furan-2-yl]phosphonate (pH not specified in the publication, temperature not specified in the publication) [Dang 2010]; 0.02 mM for diethyl [5-[4-amino-1-(cycloheptylmethyl)-1H-benzimidazol-2-yl]furan-2-yl]phosphonate (pH not specified in the publication, temperature not specified in the publication) [Dang 2010]; 0.02 mM for diethyl [5-(4-amino-1-benzyl-1H-benzimidazol-2-yl)furan-2-yl]phosphonate (pH not specified in the publication, temperature not specified in the publication) [Dang 2010]
IC50 in Rattus norvegicus: 0.02 mM for diethyl [5-[4-amino-1-(4-tert-butylbenzyl)-1H-benzimidazol-2-yl]furan-2-yl]phosphonate (pH not specified in the publication, temperature not specified in the publication) [Dang 2010]; 0.02 mM for diethyl (5-[4-amino-1-[4-(trifluoromethyl)benzyl]-1H-benzimidazol-2-yl]furan-2-yl)phosphonate (pH not specified in the publication, temperature not specified in the publication) [Dang 2010]; 0.02 mM for diethyl [5-[4-amino-1-(biphenyl-4-ylmethyl)-1H-benzimidazol-2-yl]furan-2-yl]phosphonate (pH not specified in the publication, temperature not specified in the publication) [Dang 2010]; 0.02 mM for diethyl (5-[4-amino-1-[4-(furan-3-ylmethyl)benzyl]-1H-benzimidazol-2-yl]furan-2-yl)phosphonate (pH not specified in the publication, temperature not specified in the publication) [Dang 2010]; 0.02 mM for diethyl [5-[4-amino-1-(3-hydroxybenzyl)-1H-benzimidazol-2-yl]furan-2-yl]phosphonate (pH not specified in the publication, temperature not specified in the publication) [Dang 2010]; 0.02 mM for diethyl (5-[4-amino-1-[3-(thiophen-3-ylmethyl)benzyl]-1H-benzimidazol-2-yl]furan-2-yl)phosphonate (pH not specified in the publication, temperature not specified in the publication) [Dang 2010]; 0.02 mM for [5-[4-amino-5-ethyl-1-(2-methylpropyl)-1H-benzimidazol-2-yl]furan-2-yl]phosphonic acid (pH not specified in the publication, temperature not specified in the publication) [Dang 2010]; 0.02 mM for [5-[4-amino-5-hydroxy-1-(2-methylpropyl)-1H-benzimidazol-2-yl]furan-2-yl]phosphonic acid (pH not specified in the publication, temperature not specified in the publication) [Dang 2010]; 0.04 mM for diethyl [5-(4-amino-1-ethyl-1H-benzimidazol-2-yl)furan-2-yl]phosphonate (pH not specified in the publication, temperature not specified in the publication) [Dang 2010]; 0.2 mM for diethyl [5-[4-amino-1-(cyclopropylmethyl)-1H-benzimidazol-2-yl]furan-2-yl]phosphonate (pH not specified in the publication, temperature not specified in the publication) [Dang 2010]
Specific activity in Rattus norvegicus: 29.8 µmol/min/mg [Van Tonder 1985]; 34 µmol/min/mg [Marcus 1982a]; 29 µmol/min/mg [Tejwani 1976]; 21 µmol/min/mg [Traniello 1974]; 11.34 µmol/min/mg [Vargas 1990]
Function in Rattus norvegicus: physiological function (the enzyme plays a regulatory role in gluconeogenesis in the retina. FBPase, in addition to its gluconeogenic role, participates in the protection of the retina against reactive oxygen species, it is also involved in non-enzymatic nuclear processes) [Mamczur 2010]; drug target (the enzyme (FBPase-1) is considered to be a new target for the control of diabetes) [Droppelmann 2015]; metabolism (metabolic conditions modulate aldolase B and FBPase-1 activity at the cellular level through the regulation of their interaction, suggesting that their association confers a catalytic advantage for both enzymes) [Droppelmann 2015]; physiological function (fructose-1,6-bisphosphatase is a highly regulated key enzyme in gluconeogenesis and glyconeogenesis (glycogen synthesis from gluconeogenic precursors). The enzyme catalyses the hydrolysis of fructose-1,6-bisphosphate to fructose 6-phosphate and phosphate in the presence of divalent metal cations. In vitro protein-protein interaction analysis between liver fructose 1,6-bisphosphate aldolase B and liver FBPase-1 shows a specific and regulable interaction between them, whereas aldolase A (muscle isozyme) and FBPase-1 show no interaction, by real-time interaction analysis by surface plasmon resonance. The interaction between aldolase B and FBPase-1 is specific and reversible. The affinity of the aldolase B and FBPase-1 complex is modulated by intermediate metabolites, but only in the presence of K+. A decreased association constant is observed in the presence of adenosine monophosphate, fructose-2,6-bisphosphate, fructose-6-phosphate and inhibitory concentrations of fructose-1,6-bisphosphate. Conversely, the association constant of the complex increases in the presence of dihydroxyacetone phosphate (DHAP) and non-inhibitory concentrations of fructose-1,6-bisphosphate) [Droppelmann 2015]
Localisation in Rattus norvegicus: chloroplast [Van Tonder 1985]; cytoplasm (in absence of glucose, dihydroxyacetone, or insulin. In presence of high concentration of glucose or dihydroxyacetone localization at cell periphery) [Yanez 2004]; nucleus (transfer from cytoplasm to nucleus upon addition of glucose, insulin or dihydroxyacetone) [Yanez 2004]; cytosol (in dividing myoblasts, FBPase is located in cytosol and nuclei. When divisions cease, FBPase becomes restricted to the cytosolic compartment and finally is found to associate with the Z-lines, as in adult muscle) [Gizak 2006]; nucleus (in dividing myoblasts, FBPase is located in cytosol and nuclei. When divisions cease, FBPase becomes restricted to the cytosolic compartment and finally is found to associate with the Z-lines, as in adult muscle) [Gizak 2006]; nucleus (immunohistochemic localization analysis) [Mamczur 2010]; cytoplasm (in absence of glucose) [Droppelmann 2015]; nucleus (when the cells are incubated with 25 mM glucose, the enzyme changes its cellular localization, FBPase-1 becomes more concentrated in the nucleus, but the enzyme still shows an important co-localization in the cellular periphery. In presence of 25 mM glucose and 100 nM insulin, FBPase-1 mainly translocates from cytoplasm to the nucleus) [Droppelmann 2015]
Source tissue in Rattus norvegicus: liver [Mizunuma 1986, Marcus 1982a, Tejwani 1976, Traniello 1974, Benkovic 1981, Koekemoer 1994, Zhang 2000, Dang 2010, Droppelmann 2015]; muscle (all skeletal muscle examined, except for soleus, contain the enzyme in approximately the same amount) [Mizunuma 1986]; muscle [Van Tonder 1985, Benkovic 1981, Koekemoer 1994, Gizak 2006]; kidney [Benkovic 1981]; kidney (cortex) [Vargas 1990]; adipose tissue [Koekemoer 1994]; brain [Koekemoer 1994]; hepatocyte (primary cultured hepatocytes) [Yanez 2004]; Langerhans cell (high expression of enzyme, especially in beta-cell) [Yanez 2005]; pancreas (canaliculus and acinar cell) [Yanez 2005]; myoblast (in dividing myoblasts, FBPase is located in cytosol and nuclei. When divisions cease, FBPase becomes restricted to the cytosolic compartment and finally is found to associate with the Z-lines, as in adult muscle) [Gizak 2006]; Sertoli cell [Yanez 2007]; spermatocyte (expression of FBPase at the mRNA and protein levels is stronger in round and elongating spermatids as compared to other spermatogenic cells) [Yanez 2007]; testis [Yanez 2007]; Mueller cell [Mamczur 2010]; retina (abundance of the enzyme within the layers of the rat retina, isozyme-type distribution within the layers) [Mamczur 2010]; hepatocyte [Droppelmann 2015]; coexpression of aldolase B and FBPase-1 in cultured cells [Droppelmann 2015]
Post-translational modification in Rattus norvegicus: side-chain modification (the enzyme can be phosphorylated by the catalytic subunit of cyclic AMP-dependent protein kinase) [Marcus 1982a]
Subunits in Rattus norvegicus: x * 37500, muscle enzyme, SDS-PAGE [Mizunuma 1986]; x * 43000, liver enzyme, SDS-PAGE [Mizunuma 1986]; tetramer (4 * 34500, SDS-PAGE) [Van Tonder 1985]; x * 42000, SDS-PAGE [Marcus 1982a]; tetramer (4 * 38000-39000, SDS-PAGE) [Tejwani 1976]; tetramer (4 * 36000, SDS-PAGE) [Traniello 1974]; x * 36000, recombinant enzyme, SDS-PAGE [Droppelmann 2015]
Molecular weight in Rattus norvegicus: 37500 Da (x * 37500, muscle enzyme, SDS-PAGE) [Mizunuma 1986]; 43000 Da (x * 43000, liver enzyme, SDS-PAGE) [Mizunuma 1986]; 34500 Da (4 * 34500, SDS-PAGE) [Van Tonder 1985]; 138000 Da (sedimentation equilibrium centrifugation) [Van Tonder 1985]; 42000 Da (x * 42000, SDS-PAGE) [Marcus 1982a]; 140000 Da (sucrose density gradient centrifugation) [Tejwani 1976]; 36000 Da (4 * 36000, SDS-PAGE) [Traniello 1974]; 143000 Da (sucrose density gradient centrifugation) [Traniello 1974]; 36000 Da (gel filtration) [Droppelmann 2015]; 36000 Da (gel filtration, recombinant enzyme) [Droppelmann 2015]
pH optimum in Rattus norvegicus: 7-7.5 [Marcus 1982a]; 7 (in presence of 0.1 mM EDTA) [Tejwani 1976]; 8 (in presence of 2 mM MgCl2) [Tejwani 1976]; 7.5 [Traniello 1974, Koekemoer 1994]; 7.4 (assay at) [Mamczur 2010]
pH range in Rattus norvegicus: 7-9 (pH 7.0: about 55% of maximal activity, pH 9.0: about 25% of maximal activity) [Traniello 1974]
Temperature optimum in Rattus norvegicus: 37 °C (assay at) [Mamczur 2010]
Storage in Rattus norvegicus: -20°C, stable for at least 1 week [Vargas 1990]
Cloning in Rattus norvegicus: recombinant expression of GST-tagged liver enzyme in Escherichia coli strain BL21(DE3) [Droppelmann 2015]
Purification in Rattus norvegicus: no difference in catalytic and molecular properties are found in the enzyme from healthy and triamcinolone-treated animals [Traniello 1974]; recombinant GST-tagged liver enzyme from Escherichia coli strain BL21(DE3) by glutathione affinity chromatography [Droppelmann 2015]
Application in Rattus norvegicus: medicine (excessive gluconeogenesis plays an integral role in the pathophysiology of type 2 diabetes. FBPase inhibitors may provide a future treatment option) [van Poelje 2006]; medicine (oral administration of the prodrug, MB06322, to Zucker Diabetic Fatty rats leads to dose-dependent inhibition of gluconeogenesis and endogenous glucose production and consequently to significant blood glucose reduction) [Dang 2007]; medicine (CS-917 as an FBPase inhibitor corrects postprandial hyperglycemia as well as fasting hyperglycemia) [Yoshida 2008]
Names used in Rattus norvegicus: FBPase [Yoshida 2008, Dang 2008, Mamczur 2010, Dang 2010]; fructose 1,6-bisphosphatase [Yoshida 2008, Dang 2008]; fructose-1,6-bisphosphatase [Mamczur 2010, Dang 2010, Droppelmann 2015]; FBPase-1 [Droppelmann 2015]; fructose-1,6-bisphosphatase-1 [Droppelmann 2015]

Protein in Escherichia coli: studied in [Babul 1983, Kelley-Loughnane 2002, Choe 2003, Jang 2003, Iancu 2005, Xu 2014]; glpX (P0A9C9) [Donahue 2000]; fbp (P0A993) [Hines 2006, Hines 2007a, Hines 2007b, Hines 2007c]; glpX (P0A9C9), yggF (P21437) (glpX (P0A9C9): Escherichia coli has two class II D-fructose 1,6-bisphosphatase GlpX and YggF; yggF (P21437): uncharacterized protein YggF; Escherichia coli has two class II fructose 1,6-bisphosphatase GlpX and YggF) [Brown 2009]
Natural substrates and products in Escherichia coli: D-fructose 1,6-bisphosphate + H2O -> D-fructose 6-phosphate + phosphate (enzyme is usually regarded as a regulatory enzyme of gluconeogenesis) [Kelley-Loughnane 2002, Choe 2003]; D-fructose 1,6-bisphosphate + H2O -> D-fructose 6-phosphate + phosphate (enzyme functions with FBPase I in the centarle pathways of carbohydrate metabolism) [Donahue 2000]
Substrates and products in Escherichia coli: D-fructose 1,6-diphosphate + H2O -> D-fructose 6-phosphate + phosphate [Babul 1983]; D-fructose 1,6-bisphosphate + H2O -> D-fructose 6-phosphate + phosphate [Kelley-Loughnane 2002, Choe 2003, Iancu 2005, Hines 2007a, Hines 2007b, Brown 2009]; D-fructose 1,6-bisphosphate + H2O -> D-fructose 6-phosphate + phosphate (best substrate) [Donahue 2000]; D-fructose 1-phosphate + H2O -> D-fructose + phosphate [Donahue 2000]; ribulose 1,5-bisphosphate + H2O -> ribulose 5-phosphate + phosphate (15% of activity obtained with D-fructose 1,6-bisphosphate) [Donahue 2000]; D-glucose 1,6-bisphosphate + H2O -> D-glucose 6-phosphate + phosphate [Brown 2009]
Metals and ions in Escherichia coli: Mg2+ (required) [Babul 1983]; Mn2+ (no activation) [Babul 1983]; Mg2+ (required, KM of 0.62 mM) [Kelley-Loughnane 2002]; Mg2+ [Donahue 2000]; Mn2+ (the omission of 2 mM Mn2+ in assay results in 90% loss of activity) [Donahue 2000]; KCl (50 mM, 20% stimulation) [Brown 2009]; Mn2+ (divalent metal cations are required for enzymatic activity. However, only Mn2+ supports activity of GlpX and YggF) [Brown 2009]; Mn2+ (divalent metal cations are required for enzymatic activity. Mn2+ supports activity of GlpX and YggF) [Brown 2009]
Activators (+) in Escherichia coli: phosphoenolpyruvate [Donahue 2000]; mechanism of activation involves binding of anionic ligands which bind to allosteric activation sites, which in turn stabilize a tetramer and a polypeptide fold that obstructs AMP binding [Hines 2006]; phosphoenolpyruvate (up to 300% activation) [Hines 2006]; sulfate (up to 300% activation) [Hines 2006]; citrate (activates) [Hines 2007a]; phosphoenolpyruvate (activates) [Hines 2007a]; DTT (increases activity by 40-50%) [Brown 2009]; KCl (slightly increases activity by 20%) [Brown 2009]
Inhibitors (-) in Escherichia coli: AMP (50% inhibition at 0.015 mM) [Babul 1983]; fructose 1,6-diphosphate (substrate inhibition above 0.05 M) [Babul 1983]; phosphoenolpyruvate [Babul 1983]; AMP [Kelley-Loughnane 2002, Hines 2007a]; D-fructose 2,6-bisphosphate [Kelley-Loughnane 2002, Iancu 2005]; ADP [Donahue 2000]; ATP [Donahue 2000]; D-fructose 1,6-bisphosphate (substrate inhibition at high concentrations) [Donahue 2000]; D-Fructose 1-phosphate [Donahue 2000]; not: AMP [Donahue 2000]; phosphate [Donahue 2000, Brown 2009]; pseudo-tetrapeptide OC252 (the inhibition is synergistic with both AMP and fructose 2,6-bisphosphate, noncompetitive with respect to Mg2+ and, uncompetitive with respect to fructose 1,6-bisphosphate) [Choe 2003]; AMP (transformation of enzyme to inactive T-state, inhibition shows quarternary transition and cooperativity) [Iancu 2005]; activity of FBPase diminishes upon dilution into assay buffers. Relative activity falls to about 70% after 2 min and reaches a threshold of about 35% after 1 h [Hines 2007a]; AMP (FBPase undergoes a quaternary transition from the canonical R-state to a T-like state in response to AMP. Glc-6-P and AMP are synergistic inhibitors) [Hines 2007b]; D-glucose 6-phosphate (allosteric inhibition. FBPase undergoes a quaternary transition from the canonical R-state to a T-like state in response to glucose 6-phosphate. Glc-6-P and AMP are synergistic inhibitors) [Hines 2007b]; AMP (AMP and D-fructose 2,6-bisphosphate are not synergistic inhibitors of the type I FBPase) [Hines 2007c]; D-fructose 2,6-bisphosphate (AMP and fructose 2,6-bisphosphate are not synergistic inhibitors of the type I FBPase) [Hines 2007c]; ATP (1 mM, reduces activity by 40%) [Brown 2009]; KCl (50 mM, residual activity 20%) [Brown 2009]; LiCl [Brown 2009]
Ki in Escherichia coli: 0.0003 mM for D-fructose 2,6-bisphosphate (pH 7.5, 30°C) [Kelley-Loughnane 2002]; 0.35 mM for phosphate [Donahue 2000]; 1 mM for D-Fructose 1-phosphate (pH 7.7) [Donahue 2000]; for pseudo-tetrapeptide OC252 [Choe 2003]; 0.00023 mM for D-fructose 2,6-bisphosphate (wild-type, 22°C, pH 7.5) [Iancu 2005]; 0.00038 mM for D-fructose 2,6-bisphosphate (mutant L54A, 22°C, pH 7.5) [Iancu 2005]; 0.00062 mM for AMP (wild-type, 22°C, pH 7.5) [Iancu 2005]; 3 mM for AMP (mutant L54A, 22°C, pH 7.5) [Iancu 2005]
IC50 in Escherichia coli: 0.0022 mM for AMP (22°C, pH 7.5, the enzyme is incubated for 1 h in assay mixture. The reaction is initiated by the addition of Mg2+) [Hines 2007a]; 0.0181 mM for AMP (22°C, pH 7.5, assay is initiated by the addition of enzyme) [Hines 2007a]; 0.02 mM for AMP (22°C, pH 7.5, assay mixtures contains 1 mM phosphoenolpyruvate. Enzyme is incubated for 1 h in assay mixture. The reaction is initiated by the addition of Mg2+) [Hines 2007a]; 1.2 mM for phosphate [Brown 2009]; 3 mM for phosphate [Brown 2009]; 15.8 mM for LiCl [Brown 2009]; 70 mM for LiCl [Brown 2009]
KM in Escherichia coli: 0.002 mM for fructose 1,6-diphosphate [Babul 1983]; 0.0154 mM for D-fructose 1,6-bisphosphate (pH 7.5, 30°C) [Kelley-Loughnane 2002]; 0.035 mM for D-fructose-1,6-bisphosphate (pH 7.7) [Donahue 2000]; 1 mM for D-Fructose 1-phosphate (pH 7.7) [Donahue 2000]; 0.00094 mM for D-fructose 1,6-bisphosphate (mutant L54A, 22°C, pH 7.5) [Iancu 2005]; 0.0012 mM for D-fructose 1,6-bisphosphate (wild-type, 22°C, pH 7.5) [Iancu 2005]; 0.0014 mM for D-fructose 1,6-bisphosphate (22°C, pH 7.5, assay mixtures contains 1 mM phosphoenolpyruvate. Enzyme was incubated for 1 h in assay mixture. The reaction was initiated by the addition of Mg2+) [Hines 2007a]; 0.0017 mM for D-fructose 1,6-bisphosphate (22°C, pH 7.5, assay is initiated by the addition of enzyme) [Hines 2007a]; 0.016 mM for D-fructose 1,6-bisphosphate (22°C, pH 7.5, the enzyme is incubated for 1 h in assay mixture. The reaction is initiated by the addition of Mg2+) [Hines 2007a]; 0.06 mM for D-fructose 1,6-bisphosphate (pH 9.0, 37°C, mutant K29A) [Brown 2009]; 0.07 mM for D-fructose 1,6-bisphosphate (pH 9.0, 37°C, wild-type) [Brown 2009]; 0.1 mM for fructose 1,6-bisphosphate (wild-type) [Brown 2009]; 0.1 mM for D-fructose 1,6-bisphosphate (pH 9.0, 37°C, mutant E59A) [Brown 2009]; 0.1 mM for D-fructose 1,6-bisphosphate (pH 9.0, 37°C, mutant K239A) [Brown 2009]; 0.2 mM for D-fructose 1,6-bisphosphate (pH 9.0, 37°C, mutant D186A) [Brown 2009]; 0.2 mM for D-fructose 1,6-bisphosphate (pH 9.0, 37°C, mutant R235A) [Brown 2009]
kcat in Escherichia coli: 14.6 s-1 for D-fructose 1,6-bisphosphate (pH 7.5, 30°C) [Kelley-Loughnane 2002]; 22 s-1 for D-fructose 1,6-bisphosphate (pH 7.5) [Choe 2003]; 11.3 s-1 for D-fructose 1,6-bisphosphate (mutant L54A, 22°C, pH 7.5) [Iancu 2005]; 20 s-1 for D-fructose 1,6-bisphosphate (wild-type, 22°C, pH 7.5) [Iancu 2005]; 8 s-1 for D-fructose 1,6-bisphosphate (22°C, pH 7.5, the enzyme is incubated for 1 h in assay mixture. The reaction is initiated by the addition of Mg2+) [Hines 2007a]; 24 s-1 for D-fructose 1,6-bisphosphate (22°C, pH 7.5, assay is initiated by the addition of enzyme) [Hines 2007a]; 26 s-1 for D-fructose 1,6-bisphosphate (22°C, pH 7.5, assay mixtures contains 1 mM phosphoenolpyruvate. Enzyme was incubated for 1 h in assay mixture. The reaction was initiated by the addition of Mg2+) [Hines 2007a]; 1.1 s-1 for D-fructose 1,6-bisphosphate (pH 9.0, 37°C, mutant E59A) [Brown 2009]; 1.2 s-1 for D-fructose 1,6-bisphosphate (pH 9.0, 37°C, mutant D186A) [Brown 2009]; 2.5 s-1 for fructose 1,6-bisphosphate (wild-type) [Brown 2009]; 5.4 s-1 for D-fructose 1,6-bisphosphate (pH 9.0, 37°C, mutant R235A) [Brown 2009]; 5.7 s-1 for D-fructose 1,6-bisphosphate (pH 9.0, 37°C, wild-type) [Brown 2009]; 7.5 s-1 for D-fructose 1,6-bisphosphate (pH 9.0, 37°C, mutant K239A) [Brown 2009]; 14 s-1 for D-fructose 1,6-bisphosphate (pH 9.0, 37°C, mutant K29A) [Brown 2009]
Specific activity in Escherichia coli: 24.2 µmol/min/mg [Kelley-Loughnane 2002]
Function in Escherichia coli: physiological function (heterologous expression in Corynebacterium glutamicum leads to a recombinant protein that is insensitive to fructose 1-phosphate and fructose 2,6-bisphosphate, whereas the homologous fructose-1,6-bisphosphatase is inhibited by fructose 1-phosphate and fructose 2,6-bisphosphate. The relative enzyme activity of heterologous fructose-1,6-bisphosphatase is 90.8% and 89.1% during supplement with 3 mM fructose 1-phosphate and fructose 2,6-bisphosphate, respectively. Phosphoenolpyruvate is an activator of heterologous fructose-1,6-bisphosphatase, whereas the homologous fructose-1,6-bisphosphatase is very sensitive to phosphoenolpyruvate. Overexpression of the heterologous fructose 1,6-bisphosphatase in wild-type Corynebacterium glutamicum has no effect on L-lysine production, but fructose-1,6-bisphosphatase activities are increased 9- to 13fold. Overexpression increases L-lysine production in Corynebacterim glutamicum lysC(T311I) by 57.3% on fructose, 48.7% on sucrose, and 43% on glucose. The dry cell weight and maximal specific growth rate are increased by overexpression of heterologous fructose 1,6-bisphosphatase) [Xu 2014]
Variants in Escherichia coli: L54A (enzymic activity similar to wild-type, but much less sensitive to inhibition by AMP. Crystallization data in presence of AMP) [Iancu 2005]; D186A (Km (mM) (D-fructose 1,6-bisphosphate): 0.2 (wild-type: 0.07 mM), kcat (1/sec)(D-fructose 1,6-bisphosphate): 1.2 (wild-type: 5.7/sec)) [Brown 2009]; E59A (Km (mM) (D-fructose 1,6-bisphosphate): 0.1 (wild-type: 0.07 mM), kcat (1/sec)(D-fructose 1,6-bisphosphate): 1.1 (wild-type: 5.7/sec)) [Brown 2009]; K239A (Km (mM) (D-fructose 1,6-bisphosphate): 0.1 (wild-type: 0.07 mM), kcat (1/sec)(D-fructose 1,6-bisphosphate): 7.5 (wild-type: 5.7/sec)) [Brown 2009]; K29A (Km (mM) (D-fructose 1,6-bisphosphate): 0.06 (wild-type: 0.07 mM), kcat (1/sec)(D-fructose 1,6-bisphosphate): 14 (wild-type: 5.7/sec)) [Brown 2009]; R235A (Km (mM) (D-fructose 1,6-bisphosphate): 0.2 (wild-type: 0.07 mM), kcat (1/sec)(D-fructose 1,6-bisphosphate): 5.4 (wild-type: 5.7/sec)) [Brown 2009]

References:
[Mizunuma 1986] Mizunuma, H.; Tashima, Y. Characterization of rat muscle fructose 1,6-bisphosphatase (1986), J. Biochem., 99, 1781-1788.
[Van Tonder 1985] Van Tonder, A.; Terblanche, S.E.; Oelofsen, W. Isolation and partial characterization of rat muscle fructose bisphosphatase (1985), Biochim. Biophys. Acta, 831, 186-191.
[Babul 1983] Babul, J.; Guixe, V. Fructose bisphosphatase from Escherichia coli. Purification and characterization (1983), Arch. Biochem. Biophys., 225, 944-949.
[Marcus 1982a] Marcus, F.; Rittenhouse, J.; Chatterjee, T.; Hosey, M.M. Fructose-1,6-bisphosphatase from rat liver (1982), Methods Enzymol., 90, 352-357.
[Tejwani 1976] Tejwani, G.A.; Pedrosa, F.O.; Pontremoli, S.; Horecker, B.L. The purification of properties of rat liver fructose 1,6-bisphosphatase (1976), Arch. Biochem. Biophys., 177, 255-264.
[Traniello 1974] Traniello, S. Fructose-1,6-diphosphatase from rat liver. Purification and properties (1974), Biochim. Biophys. Acta, 341, 129-137.
[Benkovic 1981] Benkovic, S.J.; deMaine, M.M. Mechanism of action of fructose 1,6-bisphosphatase (1981), Adv. Enzymol. Relat. Areas Mol. Biol., 53, 45-82.
[Vargas 1990] Vargas, A.M.; Sola, M.M.; Bounias, M. Inhibition by substrate of fructose 1,6-bisphosphatase purified from rat kidney cortex (1990), J. Biol. Chem., 265, 15368-15370.
[Koekemoer 1994] Koekemoer, T.C.; Stanton, L.A.; Oelofsen, W. Kinetic properties of ovine adipose tissue fructose-1,6-bisphosphatase (1994), Comp. Biochem. Physiol. B, 109, 443-450.
[Kelley-Loughnane 2002] Kelley-Loughnane, N.; Biolsi, S.A.; Gibson, K.M.; Lu, G.; Hehir, M.J.; Phelan, P.; Kantrowitz, E.R. Purification, kinetic studies, and homology model of Escherichia coli fructose-1,6-bisphosphatase (2002), Biochim. Biophys. Acta, 1594, 6-16.
[Zhang 2000] Zhang, F.W.; Zhao, F.K.; Xu, G.J. Molecular cloning, expression and purification of muscle fructose-1,6-bisphosphatase from Zaocys dhumnades: the role of the N-terminal sequence in AMP activation at alkaline pH (2000), Biol. Chem., 381, 561-566.
[Donahue 2000] Donahue, J.L.; Bownas, J.L.; Niehaus, W.G.; Larson, T.J. Purification and characterization of glpX-encoded fructose 1, 6-bisphosphatase, a new enzyme of the glycerol 3-phosphate regulon of Escherichia coli (2000), J. Bacteriol., 182, 5624-5627.
[Choe 2003] Choe, J.Y.; Nelson, S.W.; Arienti, K.L.; Axe, F.U.; Collins, T.L.; Jones, T.K.; Kimmich, R.D.; Newman, M.J.; Norvell, K.; Ripka, W.C.; Romano, S.J.; Short, K.M.; Slee, D.H.; Fromm, H.J.; Honzatko, R.B. Inhibition of fructose-1,6-bisphosphatase by a new class of allosteric effectors (2003), J. Biol. Chem., 278, 51176-51183.
[Jang 2003] Jang, H.K.; Lee, S.W.; Lee, Y.H.; Hahn, T.R. Purification and characterization of a recombinant pea cytoplasmic fructose-1,6-bisphosphatase (2003), Protein Expr. Purif., 28, 42-48.
[Yanez 2004] Yanez, A.J.; Garcia-Rocha, M.; Bertinat, R.; Droppelmann, C.; Concha, II; Guinovart, J.J.; Slebe, J.C. Subcellular localization of liver FBPase is modulated by metabolic conditions (2004), FEBS Lett., 577, 154-158.
[Iancu 2005] Iancu, C.V.; Mukund, S.; Fromm, H.J.; Honzatko, R.B. R-state AMP complex reveals initial steps of the quaternary transition of fructose-1,6-bisphosphatase (2005), J. Biol. Chem., 280, 19737-19745.
[Hines 2006] Hines, J.K.; Fromm, H.J.; Honzatko, R.B. Novel allosteric activation site in Escherichia coli fructose-1,6-bisphosphatase (2006), J. Biol. Chem., 281, 18386-18393.
[Yanez 2005] Yanez, A.J.; Bertinat, R.; Spichiger, C.; Carcamo, J.G.; de Los Angeles Garcia, M.; Concha, II; Nualart, F.; Slebe, J.C. Novel expression of liver FBPase in Langerhans islets of human and rat pancreas (2005), J. Cell. Physiol., 205, 19-24.
[van Poelje 2006] van Poelje, P.D.; Potter, S.C.; Chandramouli, V.C.; Landau, B.R.; Dang, Q.; Erion, M.D. Inhibition of fructose 1,6-bisphosphatase reduces excessive endogenous glucose production and attenuates hyperglycemia in Zucker diabetic fatty rats (2006), Diabetes, 55, 1747-1754.
[Gizak 2006] Gizak, A.; Wrobel, E.; Moraczewski, J.; Dzugaj, A. Changes in subcellular localization of fructose 1,6-bisphosphatase during differentiation of isolated muscle satellite cells (2006), FEBS Lett., 580, 4042-4046.
[Dang 2007] Dang, Q.; Kasibhatla, S.R.; Reddy, K.R.; Jiang, T.; Reddy, M.R.; Potter, S.C.; Fujitaki, J.M.; van Poelje, P.D.; Huang, J.; Lipscomb, W.N.; Erion, M.D. Discovery of potent and specific fructose-1,6-bisphosphatase inhibitors and a series of orally-bioavailable phosphoramidase-sensitive prodrugs for the treatment of type 2 diabetes (2007), J. Am. Chem. Soc., 129, 15491-15502.
[Hines 2007a] Hines, J.K.; Fromm, H.J.; Honzatko, R.B. Structures of activated fructose-1,6-bisphosphatase from Escherichia coli. Coordinate regulation of bacterial metabolism and the conservation of the R-state (2007), J. Biol. Chem., 282, 11696-11704.
[Hines 2007b] Hines, J.K.; Kruesel, C.E.; Fromm, H.J.; Honzatko, R.B. Structure of inhibited fructose-1,6-bisphosphatase from Escherichia coli: distinct allosteric inhibition sites for AMP and glucose 6-phosphate and the characterization of a gluconeogenic switch (2007), J. Biol. Chem., 282, 24697-24706.
[Hines 2007c] Hines, J.K.; Chen, X.; Nix, J.C.; Fromm, H.J.; Honzatko, R.B. Structures of mammalian and bacterial fructose-1,6-bisphosphatase reveal the basis for synergism in AMP/fructose 2,6-bisphosphate inhibition (2007), J. Biol. Chem., 282, 36121-36131.
[Yanez 2007] Yanez, A.J.; Bustamante, X.; Bertinat, R.; Werner, E.; Rauch, M.C.; Concha, I.I.; Reyes, J.G.; Slebe, J.C. Expression of key substrate cycle enzymes in rat spermatogenic cells: fructose 1,6 bisphosphatase and 6 phosphofructose 1-kinase (2007), J. Cell. Physiol., 212, 807-816.
[Yoshida 2008] Yoshida, T.; Okuno, A.; Izumi, M.; Takahashi, K.; Hagisawa, Y.; Ohsumi, J.; Fujiwara, T. CS-917, a fructose 1,6-bisphosphatase inhibitor, improves postprandial hyperglycemia after meal loading in non-obese type 2 diabetic Goto-Kakizaki rats (2008), Eur. J. Pharmacol., 601, 192-197.
[Brown 2009] Brown, G.; Singer, A.; Lunin, V.V.; Proudfoot, M.; Skarina, T.; Flick, R.; Kochinyan, S.; Sanishvili, R.; Joachimiak, A.; Edwards, A.M.; Savchenko, A.; Yakunin, A.F. Structural and biochemical characterization of the type II D-fructose-1,6-bisphosphatase GlpX from Escherichia coli (2009), J. Biol. Chem., 284, 3784-3792.
[Dang 2008] Dang, Q.; Kasibhatla, S.R.; Jiang, T.; Fan, K.; Liu, Y.; Taplin, F.; Schulz, W.; Cashion, D.K.; Reddy, K.R.; van Poelje, P.D.; Fujitaki, J.M.; Potter, S.C.; Erion, M.D. Discovery of phosphonic diamide prodrugs and their use for the oral delivery of a series of fructose 1,6-bisphosphatase inhibitors (2008), J. Med. Chem., 51, 4331-4339.
[Mamczur 2010] Mamczur, P.; Mazurek, J.; Rakus, D. Ubiquitous presence of gluconeogenic regulatory enzyme, fructose-1,6-bisphosphatase, within layers of rat retina (2010), Cell Tissue Res., 341, 213-221.
[Dang 2010] Dang, Q.; Kasibhatla, S.R.; Xiao, W.; Liu, Y.; Dare, J.; Taplin, F.; Reddy, K.R.; Scarlato, G.R.; Gibson, T.; van Poelje, P.D.; Potter, S.C.; Erion, M.D. Fructose-1,6-bisphosphatase Inhibitors. 2. Design, synthesis, and structure-activity relationship of a series of phosphonic acid containing benzimidazoles that function as 5-adenosinemonophosphate (AMP) mimics (2010), J. Med. Chem., 53, 441-451.
[Xu 2014] Xu, J.Z.; Zhang, J.L.; Guo, Y.F.; Jia, Q.D.; Zhang, W.G. Heterologous expression of Escherichia coli fructose-1,6-bisphosphatase in Corynebacterium glutamicum and evaluating the effect on cell growth and L-lysine production (2014), Prep. Biochem. Biotechnol., 44, 493-509.
[Droppelmann 2015] Droppelmann, C.A.; Saez, D.E.; Asenjo, J.L.; Yanez, A.J.; Garcia-Rocha, M.; Concha, I.I.; Grez, M.; Guinovart, J.J.; Slebe, J.C. A new level of regulation in gluconeogenesis metabolic state modulates the intracellular localization of aldolase B and its interaction with liver fructose-1,6-bisphosphatase (2015), Biochem. J., 472, 225-237 .